An enzyme

Reaction:
NAD+ + diphthamide-[translation elongation factor 2] = nicotinamide + N-(ADP-D-ribosyl)diphthamide-[translation elongation factor 2]

Reactions in KEGG:
NAD+ + Peptide diphthamide <=> Nicotinamide + Peptide N-(ADP-D-ribosyl)diphthamide (R04074)

Substrates:
NAD+; diphthamide-[translation elongation factor 2]

Products:
nicotinamide; N-(ADP-D-ribosyl)diphthamide-[translation elongation factor 2]

The enzyme described above: NAD+---diphthamide ADP-ribosyltransferase
EC 2.4.2.36
Class: Transferases > Glycosyltransferases > Pentosyltransferases
Systematic name: NAD+:diphthamide-[translation elongation factor 2] N-(ADP-D-ribosyl)transferase
Also called: ADP-ribosyltransferase; mono(ADPribosyl)transferase; NAD---diphthamide ADP-ribosyltransferase; NAD+:peptide-diphthamide N-(ADP-D-ribosyl)transferase

Comment:
Diphtheria toxin and some other bacterial toxins catalyse this reaction, which inactivates translation elongation factor 2 (EF2). The acceptor is diphthamide, a unique modification of a histidine residue in the elongation factor found in archaebacteria and all eukaryotes, but not in eubacteria. cf. EC 2.4.2.31 NAD(P)+---protein-arginine ADP-ribosyltransferase. The relevant histidine of EF2 is His715 in mammals, His699 in yeast and His600 in Pyrococcus horikoshii.

Orthologs:
NAD-diphthamide ADP-ribosyltransferase (tox, K00776)
cholera enterotoxin subunit A (ctxA, K10928)

History:
EC 2.4.2.36 created 1990, modified 2013

References:
Lee H and Iglewski WJ. Cellular ADP-ribosyltransferase with the same mechanism of action as diphtheria toxin and Pseudomonas toxin A. Proc Natl Acad Sci U S A 81:2703-7 (1984) PMID:6326138
Ueda K and Hayaishi O. ADP-ribosylation. Annu Rev Biochem 54:73-100 (1985) PMID:3927821
